compound 25 [PMID: 20855207]
Type: synthetic organic

Targets:
- aurora kinase A [AURKA] (inhibitor, inhibition; pIC50 8.4; human; PMID 20855207)
- aurora kinase B [AURKB] (inhibitor, inhibition; pIC50 7.9; human; PMID 20855207)
- checkpoint kinase 1 [CHEK1] (inhibitor, inhibition; pIC50 6.8; human; PMID 20855207)